# nitrous-oxide:ferricytochrome-c oxidoreductase
KEGG reaction R00294

## Equation
2 Nitric oxide + 2 Ferrocytochrome c + 2 H+ <=> Nitrous oxide + 2 Ferricytochrome c + H2O

## Compounds
- H2O (C00001, H2O)
- H+ (C00080, H)
- Ferricytochrome c (C00125, C42H44FeN8O8S2R4)
- Ferrocytochrome c (C00126, C42H44FeN8O8S2R4)
- Nitric oxide (C00533, NO)
- Nitrous oxide (C00887, N2O)

## Substrate-product pairs
- Ferricytochrome c / Ferrocytochrome c (RC00016)
- Nitric oxide / Nitrous oxide (RC02794)

## Pathways
- Nitrogen metabolism (map00910)
- Metabolic pathways (map01100)
- Microbial metabolism in diverse environments (map01120)
- Nitrogen cycle (map01310)

## Modules
- Denitrification, nitrate => nitrogen (M00529)

## Enzymes
- 1.7.99.8 Transferred to (EC 1.7.2.5)

## Orthologs
- nitric oxide reductase NorE protein (norE, K02164)
- nitric oxide reductase subunit C (norC, K02305)
- nitric oxide reductase NorD protein (norD, K02448)
- nitric oxide reductase subunit B (norB, K04561)
- nitric oxide reductase NorF protein (norF, K04747)
- nitric oxide reductase NorQ protein (norQ, K04748)

## Comment
- The acceptor is cytochrome c551.

## Cross-references
- RHEA: 10991 30214
